Paraoxon
Canis lupus familiaris, Comparative Toxicogenomics Database, MeSH D010261

Paraoxon results in decreased activity of protein:
- BCHE (PMID 4631366)
